MNXR182381: RXN66-315.c.metaexp.NAD_NADH

Reaction: NADH (MNXM10) + 4alpha-methylzymosterol (MNXM1104216) + H(+) (MNXM1) + O2 (MNXM735438) = 4alpha-hydroxymethylzymosterol (MNXM741158) + NAD(+) (MNXM8) + H2O (WATER)
Mass and charge balanced.
Compounds:
- NADH (MNXM10; chebi:57945), C21H27N7O14P2, charge -2, SMILES NC(=O)C1=CN([C@@H]2O[C@H](COP(=O)([O-])OP(=O)([O-])OC[C@H]3O[C@@H](N4C=NC5=C4N=CN=C5N)[C@H](O)[C@@H]3O)[C@@H](O)[C@H]2O)C=CC1
- 4alpha-methylzymosterol (MNXM1104216; chebi:1949), C28H46O, charge 0, SMILES CC(C)=CCC[C@@H](C)[C@H]1CC[C@H]2C3=C(CC[C@]12C)[C@@]1(C)CC[C@H](O)[C@@H](C)[C@@H]1CC3
- H(+) (MNXM1; mnx:PROTON), H, charge 1, SMILES [H+]
- O2 (MNXM735438; chebi:15379), O2, charge 0, SMILES O=O
- 4alpha-hydroxymethylzymosterol (MNXM741158; chebi:146130), C28H46O2, charge 0, SMILES CC(C)=CCC[C@@H](C)[C@H]1CC[C@H]2C3=C(CC[C@]12C)[C@@]1(C)CC[C@H](O)[C@@H](CO)[C@@H]1CC3
- NAD(+) (MNXM8; chebi:57540), C21H26N7O14P2, charge -1, SMILES NC(=O)C1=CC=C[N+]([C@@H]2O[C@H](COP(=O)([O-])OP(=O)([O-])OC[C@H]3O[C@@H](N4C=NC5=C4N=CN=C5N)[C@H](O)[C@@H]3O)[C@@H](O)[C@H]2O)=C1
- H2O (WATER; mnx:WATER), H2O, charge 0, SMILES [H]O[H]
EC numbers: 1.14.13.72 (Transferred entry: 1.14.18.9)

The same reaction in each source database:
- ModelSEED rxn37522 (RXN66-315.c.metaexp.NAD_NADH): NADH + O2 + H+ + 4-methylzymosterol = H2O + NAD + 4alpha-hydroxymethyl-5alpha-cholesta-8,24-dien-3beta-ol
- ModelSEED rxn37524 (RXN66-315.e.metaexp.NAD_NADH): NADH + O2 + H+ + 4-methylzymosterol = H2O + NAD + 4alpha-hydroxymethyl-5alpha-cholesta-8,24-dien-3beta-ol
- ModelSEED rxn37526 (RXN66-315.r.metaexp.NAD_NADH): NADH + O2 + H+ + 4-methylzymosterol = H2O + NAD + 4alpha-hydroxymethyl-5alpha-cholesta-8,24-dien-3beta-ol
